Curated chemical-gene interactions, Comparative Toxicogenomics Database
Organism: Caenorhabditis elegans

Effects on cell and tissue processes:
- the compound results in increased determination of adult lifespan (PMID 33290254)
- DAF-16 protein affects the reaction [the compound results in increased determination of adult lifespan] (PMID 33290254)
- SKN-1 protein affects the reaction [the compound results in increased determination of adult lifespan] (PMID 33290254)
- the compound promotes the reaction [Paraquat deficiency inhibits the reaction [Paraquat results in decreased hatching]], in Ovum (PMID 33290254)
- the compound promotes the reaction [Paraquat deficiency inhibits the reaction [Paraquat affects locomotion]] (PMID 33290254)
- the compound promotes the reaction [Paraquat deficiency inhibits the reaction [[Paraquat affects reactive oxygen species metabolic process] which results in increased abundance of Reactive Oxygen Species]], in Intestines (PMID 33290254)
- the compound promotes the reaction [Paraquat deficiency inhibits the reaction [Paraquat results in increased response to hydrogen peroxide]] (PMID 33290254)

Compound: Carnitine (MeSH D002331)
